Curated chemical-gene interactions, Comparative Toxicogenomics Database
Organism: Rattus norvegicus

Interactions in context:
- the compound inhibits the reaction [Glucose results in increased expression of IL6 mRNA] (PMID 37757635)
- the compound inhibits the reaction [Glucose results in increased phosphorylation of MAPK1 protein] (PMID 37757635)
- the compound inhibits the reaction [Glucose results in increased phosphorylation of MAPK3 protein] (PMID 37757635)
- the compound inhibits the reaction [Glucose results in increased phosphorylation of MAPK8 protein] (PMID 37757635)
- the compound inhibits the reaction [Glucose results in increased expression of NPPA mRNA] (PMID 37757635)
- the compound inhibits the reaction [Glucose results in increased expression of NPPB mRNA] (PMID 37757635)
- the compound inhibits the reaction [Glucose results in increased expression of TGFB1 mRNA] (PMID 37757635)
- the compound inhibits the reaction [Glucose results in increased expression of TNF mRNA] (PMID 37757635)

Effects on cell and tissue processes:
- the compound inhibits the reaction [Glucose results in increased positive regulation of apoptotic process], in Heart, Cell Line (PMID 37757635)
- the compound inhibits the reaction [Glucose results in increased positive regulation of cysteine-type endopeptidase activity involved in apoptotic process], in Heart, Cell Line (PMID 37757635)

Compound: linderalactone (MeSH C477965)
